RPL24: innate immunity interactions
Curated in InnateDB. Organism: Homo sapiens.

- EED interacts with RPL24 (physical association). anti bait coimmunoprecipitation, epithelial cell, prostate gland, PMID 24457600; affinity chromatography technology, PMID 24457600
- ISG15 interacts with RPL24 (physical association). affinity chromatography technology, PMID 16009940; unspecified method, epithelial cell, cervical cancer cell line, PMID 16009940
- RNF2 interacts with RPL24 (physical association). anti bait coimmunoprecipitation, epithelial cell, prostate gland, PMID 24457600; affinity chromatography technology, PMID 24457600